Regulon: putA regulon
Organism: Escherichia coli str. K-12 substr. MG1655
Source: Abasy Atlas
Regulator gene: b1014, fused DNA-binding transcriptional repressor/proline dehydrogenase/1-pyrroline-5-carboxylate dehydrogenase PutA

Repressed targets (2):
- putA (b1014), fused PutA transcriptional repressor / proline dehydrogenase / 1-pyrroline-5-carboxylate dehydrogenase: strong evidence
- putP (b1015), proline:Na+ symporter: strong evidence
